Drug metabolism - other enzymes

ModelSEED model template for archaea, version 6. Each reaction is followed by the functional roles that bring it into a model.

S-Adenosyl-L-methionine + Thiopurine <=> S-Adenosyl-homocysteine + H+ + Thiopurine S-methylether (rxn02629; conditional)
2 H2O + 2 O2 + Mercaptopurine => 2 H2O2 + 6-Thiourate (rxn11763; conditional)
PRPP + Mercaptopurine => PPi + 6-Thioinosine 5'-monophosphate (rxn11765; conditional)
S-Adenosyl-L-methionine + 6-Thioinosine 5'-monophosphate <=> S-Adenosyl-homocysteine + H+ + 6-Methylthioinosine-5'-monophosphate (rxn11767; conditional)
PRPP + 6-Methylmercaptopurine => PPi + 6-Methylthioinosine-5'-monophosphate (rxn11766; conditional)
PRPP + Thioguanine => PPi + 6-Thioguanosine monophosphate (rxn11773; conditional)
S-Adenosyl-L-methionine + 6-Thioguanosine monophosphate <=> S-Adenosyl-homocysteine + H+ + 6-Methylthioguanosine monophosphate (rxn11774; conditional)
H2O + Capecitabine => CO2 + 5'-Deoxy-5-fluorocytidine + 1-Pentanol (rxn12023; conditional)
H2O + H+ + 5'-Deoxy-5-fluorocytidine <=> NH3 + Doxifluridine (rxn11749; conditional)
Phosphate + H+ + Doxifluridine <=> 5-FU + 5-Deoxyribose-1-phosphate (rxn11750; conditional)
NADPH + H+ + 5-FU <=> NADP + 5-Fluorodihydrouracil (rxn11754; conditional)
H2O + 5-Fluorodihydrouracil <=> H+ + 2-Fluoro-3-ureidopropionic acid (rxn11755; conditional)
H2O + 2 H+ + 2-Fluoro-3-ureidopropionic acid => CO2 + NH3 + alpha-Fluoro-beta-alanine (rxn11756; conditional)
H2O + Irinotecan <=> H+ + SN-38 + 1,4'-Bipiperidine-1'-carboxylic acid (rxn12028; conditional)
UDPglucuronate + SN-38 <=> UDP + SN-38G (rxn11787; conditional)
H2O + NPC <=> H+ + SN-38 + 4-Amino-1-piperidinecarboxylic acid (rxn12030; conditional)
H2O + SN-38G <=> Glucuronate + SN-38 (rxn11788; conditional)
Ribose 1-phosphate + 5-FU => Phosphate + 5-Fluorouridine (rxn11757; conditional)
ATP + 5-Fluorouridine => ADP + 5-Fluorouridine monophosphate (rxn11760; conditional)
deoxyribose-1-phosphate + 5-FU => Phosphate + Floxuridine (rxn11758; conditional)
ATP + Floxuridine => ADP + 5-Fluorodeoxyuridine monophosphate (rxn11761; conditional)
PRPP + 5-FU => PPi + 5-Fluorouridine monophosphate (rxn11759; conditional)
H2O + NAD + 6-Thioinosine 5'-monophosphate <=> NADH + H+ + 6-Thioxanthine 5'-monophosphate (rxn11768; conditional)
H2O + ATP + L-Glutamine + 6-Thioxanthine 5'-monophosphate => PPi + AMP + L-Glutamate + 3 H+ + 6-Thioguanosine monophosphate (rxn11772; conditional)
H2O + 6-Thioinosine-5'-triphosphate => PPi + H+ + 6-Thioinosine 5'-monophosphate (rxn11771; conditional)
ATP + 6-Thioinosine 5'-monophosphate => ADP + 6-Thioinosine-5'-diphosphate (rxn12025; conditional)
ATP + 6-Thioinosine-5'-diphosphate => ADP + 6-Thioinosine-5'-triphosphate (rxn12026; conditional)
Acetyl-CoA + Isoniazid => CoA + N-Acetylisoniazid (rxn11776; conditional)
H2O + N-Acetylisoniazid <=> H+ + Isonicotinic acid + Acetylhydrazine (rxn11777; conditional)
Acetyl-CoA + Acetylhydrazine => CoA + Diacetylhydrazine (rxn11778; conditional)
H2O + Isoniazid <=> Hydrazine + Isonicotinic acid (rxn11779; gapfilling)
Pyruvate + Isoniazid <=> H2O + Isoniazid pyruvate (rxn11781; gapfilling)
Glycine + Isonicotinic acid <=> H2O + Isonicotinylglycine (rxn11780; gapfilling)
2-Oxoglutarate + Isoniazid <=> H2O + Isoniazid alpha-ketoglutaric acid (rxn11782; gapfilling)